(4-(((2-(3-fluoro-4-(trifluoromethyl)phenyl)-4-methyl-1,3-thiazol-5-yl)methyl)sulfanyl)-2-methylphenoxy)acetic acid
Homo sapiens, Comparative Toxicogenomics Database, MeSH C479979

(4-(((2-(3-fluoro-4-(trifluoromethyl)phenyl)-4-methyl-1,3-thiazol-5-yl)methyl)sulfanyl)-2-methylphenoxy)acetic acid results in increased phosphorylation of protein:
- AKT1, NOS3 (PMID 19906781)

(4-(((2-(3-fluoro-4-(trifluoromethyl)phenyl)-4-methyl-1,3-thiazol-5-yl)methyl)sulfanyl)-2-methylphenoxy)acetic acid results in increased expression of mRNA:
- ANGPTL4, PLIN2 (PMID 19415698)

(4-(((2-(3-fluoro-4-(trifluoromethyl)phenyl)-4-methyl-1,3-thiazol-5-yl)methyl)sulfanyl)-2-methylphenoxy)acetic acid results in increased activity of protein:
- PPARD (PMID 18003597)
- PPARD (PMID 21543282)

Interactions in context:
- 2-(4-morpholinyl)-8-phenyl-4H-1-benzopyran-4-one inhibits the reaction [(4-(((2-(3-fluoro-4-(trifluoromethyl)phenyl)-4-methyl-1,3-thiazol-5-yl)methyl)sulfanyl)-2-methylphenoxy)acetic acid results in increased phosphorylation of AKT1 protein] (PMID 19906781)
- GSK0660 inhibits the reaction [(4-(((2-(3-fluoro-4-(trifluoromethyl)phenyl)-4-methyl-1,3-thiazol-5-yl)methyl)sulfanyl)-2-methylphenoxy)acetic acid results in increased phosphorylation of AKT1 protein] (PMID 19906781)
- PPARD protein promotes the reaction [(4-(((2-(3-fluoro-4-(trifluoromethyl)phenyl)-4-methyl-1,3-thiazol-5-yl)methyl)sulfanyl)-2-methylphenoxy)acetic acid results in increased phosphorylation of AKT1 protein] (PMID 19906781)
- [(4-(((2-(3-fluoro-4-(trifluoromethyl)phenyl)-4-methyl-1,3-thiazol-5-yl)methyl)sulfanyl)-2-methylphenoxy)acetic acid binds to and results in increased activity of PPARD protein] which results in increased expression of ANGPTL4 mRNA (PMID 28962521)
- [(4-(((2-(3-fluoro-4-(trifluoromethyl)phenyl)-4-methyl-1,3-thiazol-5-yl)methyl)sulfanyl)-2-methylphenoxy)acetic acid co-treated with PPARD protein] results in increased expression of ANGPTL4 mRNA (PMID 24464939)
- 4-chloro-N-(2-((5-trifluoromethyl-2-pyridyl)sulfonyl)ethyl)benzamide inhibits the reaction [(4-(((2-(3-fluoro-4-(trifluoromethyl)phenyl)-4-methyl-1,3-thiazol-5-yl)methyl)sulfanyl)-2-methylphenoxy)acetic acid results in increased expression of ANGPTL4 mRNA] (PMID 20516370)
- PPARD protein promotes the reaction [(4-(((2-(3-fluoro-4-(trifluoromethyl)phenyl)-4-methyl-1,3-thiazol-5-yl)methyl)sulfanyl)-2-methylphenoxy)acetic acid results in increased expression of ANGPTL4 mRNA] (PMID 29729928)
- (4-(((2-(3-fluoro-4-(trifluoromethyl)phenyl)-4-methyl-1,3-thiazol-5-yl)methyl)sulfanyl)-2-methylphenoxy)acetic acid inhibits the reaction [Copper Sulfate results in increased activity of CASP3 protein] (PMID 21765606)
- (4-(((2-(3-fluoro-4-(trifluoromethyl)phenyl)-4-methyl-1,3-thiazol-5-yl)methyl)sulfanyl)-2-methylphenoxy)acetic acid inhibits the reaction [Copper Sulfate results in increased activity of CASP7 protein] (PMID 21765606)
- (4-(((2-(3-fluoro-4-(trifluoromethyl)phenyl)-4-methyl-1,3-thiazol-5-yl)methyl)sulfanyl)-2-methylphenoxy)acetic acid inhibits the reaction [Copper Sulfate results in increased expression of FASLG mRNA] (PMID 21765606)
- 2-(4-morpholinyl)-8-phenyl-4H-1-benzopyran-4-one inhibits the reaction [(4-(((2-(3-fluoro-4-(trifluoromethyl)phenyl)-4-methyl-1,3-thiazol-5-yl)methyl)sulfanyl)-2-methylphenoxy)acetic acid results in increased phosphorylation of NOS3 protein] (PMID 19906781)
- GSK0660 inhibits the reaction [(4-(((2-(3-fluoro-4-(trifluoromethyl)phenyl)-4-methyl-1,3-thiazol-5-yl)methyl)sulfanyl)-2-methylphenoxy)acetic acid results in increased phosphorylation of NOS3 protein] (PMID 19906781)
- PPARD protein promotes the reaction [(4-(((2-(3-fluoro-4-(trifluoromethyl)phenyl)-4-methyl-1,3-thiazol-5-yl)methyl)sulfanyl)-2-methylphenoxy)acetic acid results in increased phosphorylation of NOS3 protein] (PMID 19906781)
- (4-(((2-(3-fluoro-4-(trifluoromethyl)phenyl)-4-methyl-1,3-thiazol-5-yl)methyl)sulfanyl)-2-methylphenoxy)acetic acid promotes the reaction [Indomethacin results in increased cleavage of PARP1 protein] (PMID 21400612)
- (4-(((2-(3-fluoro-4-(trifluoromethyl)phenyl)-4-methyl-1,3-thiazol-5-yl)methyl)sulfanyl)-2-methylphenoxy)acetic acid promotes the reaction [sulindac sulfide results in increased cleavage of PARP1 protein] (PMID 21400612)
- 4-chloro-N-(2-((5-trifluoromethyl-2-pyridyl)sulfonyl)ethyl)benzamide inhibits the reaction [(4-(((2-(3-fluoro-4-(trifluoromethyl)phenyl)-4-methyl-1,3-thiazol-5-yl)methyl)sulfanyl)-2-methylphenoxy)acetic acid results in increased expression of PLIN2 mRNA] (PMID 20516370)
- Ethanol inhibits the reaction [(4-(((2-(3-fluoro-4-(trifluoromethyl)phenyl)-4-methyl-1,3-thiazol-5-yl)methyl)sulfanyl)-2-methylphenoxy)acetic acid results in increased activity of PPARB protein] (PMID 18003597)
- (4-(((2-(3-fluoro-4-(trifluoromethyl)phenyl)-4-methyl-1,3-thiazol-5-yl)methyl)sulfanyl)-2-methylphenoxy)acetic acid binds to and results in increased activity of PPARD protein (PMID 16326050, 18393431, 21218783)
- [(4-(((2-(3-fluoro-4-(trifluoromethyl)phenyl)-4-methyl-1,3-thiazol-5-yl)methyl)sulfanyl)-2-methylphenoxy)acetic acid co-treated with PPARD protein] results in increased expression of RELA protein (PMID 24464939)
- GSK0660 inhibits the reaction [(4-(((2-(3-fluoro-4-(trifluoromethyl)phenyl)-4-methyl-1,3-thiazol-5-yl)methyl)sulfanyl)-2-methylphenoxy)acetic acid results in increased activity of PPARD protein] (PMID 22992727)
- monobutyl phthalate inhibits the reaction [(4-(((2-(3-fluoro-4-(trifluoromethyl)phenyl)-4-methyl-1,3-thiazol-5-yl)methyl)sulfanyl)-2-methylphenoxy)acetic acid binds to and results in increased activity of PPARD protein] (PMID 16326050)
- norathyriol inhibits the reaction [(4-(((2-(3-fluoro-4-(trifluoromethyl)phenyl)-4-methyl-1,3-thiazol-5-yl)methyl)sulfanyl)-2-methylphenoxy)acetic acid results in increased activity of PPARD protein] (PMID 18393431)
- Quercetin inhibits the reaction [(4-(((2-(3-fluoro-4-(trifluoromethyl)phenyl)-4-methyl-1,3-thiazol-5-yl)methyl)sulfanyl)-2-methylphenoxy)acetic acid results in increased activity of PPARD protein] (PMID 18393431)
- [(4-(((2-(3-fluoro-4-(trifluoromethyl)phenyl)-4-methyl-1,3-thiazol-5-yl)methyl)sulfanyl)-2-methylphenoxy)acetic acid co-treated with Hydrogen Peroxide] results in increased expression of YWHAE protein (PMID 21400612)

Effects on cell and tissue processes:
- [(4-(((2-(3-fluoro-4-(trifluoromethyl)phenyl)-4-methyl-1,3-thiazol-5-yl)methyl)sulfanyl)-2-methylphenoxy)acetic acid co-treated with PPARD protein] results in decreased cell population proliferation, in Skin, Cell Line, Tumor (PMID 29729928)
- (4-(((2-(3-fluoro-4-(trifluoromethyl)phenyl)-4-methyl-1,3-thiazol-5-yl)methyl)sulfanyl)-2-methylphenoxy)acetic acid inhibits the reaction [PPARD protein results in decreased cell population proliferation], in MCF-7 Cells (PMID 24464939)
- (4-(((2-(3-fluoro-4-(trifluoromethyl)phenyl)-4-methyl-1,3-thiazol-5-yl)methyl)sulfanyl)-2-methylphenoxy)acetic acid promotes the reaction [PPARD protein results in decreased cell population proliferation], in MCF-7 Cells (PMID 24464939)
- (4-(((2-(3-fluoro-4-(trifluoromethyl)phenyl)-4-methyl-1,3-thiazol-5-yl)methyl)sulfanyl)-2-methylphenoxy)acetic acid promotes the reaction [PPARD protein results in decreased cell population proliferation], in Breast, Cell Line, Tumor (PMID 24464939)
- (4-(((2-(3-fluoro-4-(trifluoromethyl)phenyl)-4-methyl-1,3-thiazol-5-yl)methyl)sulfanyl)-2-methylphenoxy)acetic acid results in decreased cell population proliferation, in MCF-7 Cells (PMID 24464939)
- (4-(((2-(3-fluoro-4-(trifluoromethyl)phenyl)-4-methyl-1,3-thiazol-5-yl)methyl)sulfanyl)-2-methylphenoxy)acetic acid results in decreased cell population proliferation, in Breast, Cell Line, Tumor (PMID 24464939)
- [Copper Sulfate co-treated with (4-(((2-(3-fluoro-4-(trifluoromethyl)phenyl)-4-methyl-1,3-thiazol-5-yl)methyl)sulfanyl)-2-methylphenoxy)acetic acid] results in decreased cell population proliferation, in Hep G2 Cells (PMID 21765606)
- [(4-(((2-(3-fluoro-4-(trifluoromethyl)phenyl)-4-methyl-1,3-thiazol-5-yl)methyl)sulfanyl)-2-methylphenoxy)acetic acid binds to and results in increased activity of PPARD protein] which results in increased negative regulation of cell population proliferation, in Cell Line, Tumor (PMID 28962521)
- (4-(((2-(3-fluoro-4-(trifluoromethyl)phenyl)-4-methyl-1,3-thiazol-5-yl)methyl)sulfanyl)-2-methylphenoxy)acetic acid promotes the reaction [PPARD protein results in increased negative regulation of mitotic cell cycle], in Skin, Cell Line, Tumor (PMID 29729928)
- [(4-(((2-(3-fluoro-4-(trifluoromethyl)phenyl)-4-methyl-1,3-thiazol-5-yl)methyl)sulfanyl)-2-methylphenoxy)acetic acid binds to and results in increased activity of PPARD protein] which results in increased positive regulation of apoptotic process, in Cell Line, Tumor (PMID 28962521)
- (4-(((2-(3-fluoro-4-(trifluoromethyl)phenyl)-4-methyl-1,3-thiazol-5-yl)methyl)sulfanyl)-2-methylphenoxy)acetic acid inhibits the reaction [Copper Sulfate results in increased reactive oxygen species metabolic process], in Hep G2 Cells (PMID 21765606)
- PPARD protein promotes the reaction [(4-(((2-(3-fluoro-4-(trifluoromethyl)phenyl)-4-methyl-1,3-thiazol-5-yl)methyl)sulfanyl)-2-methylphenoxy)acetic acid inhibits the reaction [Copper Sulfate results in increased reactive oxygen species metabolic process]], in Hep G2 Cells (PMID 21765606)
